Pathway: purine nucleotide biosynthesis
Organism: Vibrio cholerae serotype O1 (strain ATCC 39315 / El Tor Inaba N16961)

Class: Purine metabolism

Regulator: HTH-type transcriptional repressor PurR, gene purR (VC_1721), UniProt Q9KRC1
  Function: Is the main repressor of the genes involved in the de novo synthesis of purine nucleotides, regulating purB, purC, purEK, purF, purHD, purL, purMN and guaBA expression. PurR is allosterically activated to bind its cognate DNA by binding the purine corepressors, hypoxanthine or guanine, thereby effecting transcription repression.
